Organism: Pseudomonas aeruginosa PAO1
Location: Cytoplasmic
General function: regulation of transcription, DNA-templated
Specific function: sequence-specific DNA binding transcription factor activity

Protein: probable transcriptional regulator (PA4902)